Reaction: pentan-3-one (MNXM101881) + NADP(+) (MNXM5) = pent-1-en-3-one (MNXM13937) + H(+) (MNXM1) + NADPH (MNXM738702)
Mass and charge balanced.
Compounds:
- pentan-3-one (MNXM101881; chebi:87755), C5H10O, charge 0, SMILES CCC(=O)CC
- NADP(+) (MNXM5; chebi:58349), C21H25N7O17P3, charge -3, SMILES NC(=O)C1=CC=C[N+]([C@@H]2O[C@H](COP(=O)([O-])OP(=O)([O-])OC[C@H]3O[C@@H](N4C=NC5=C4N=CN=C5N)[C@H](OP(=O)([O-])[O-])[C@@H]3O)[C@@H](O)[C@H]2O)=C1
- pent-1-en-3-one (MNXM13937; chebi:89945), C5H8O, charge 0, SMILES C=CC(=O)CC
- H(+) (MNXM1; mnx:PROTON), H, charge 1, SMILES [H+]
- NADPH (MNXM738702; chebi:57783), C21H26N7O17P3, charge -4, SMILES NC(=O)C1=CN([C@@H]2O[C@H](COP(=O)([O-])OP(=O)([O-])OC[C@H]3O[C@@H](N4C=NC5=C4N=CN=C5N)[C@H](OP(=O)([O-])[O-])[C@@H]3O)[C@@H](O)[C@H]2O)C=CC1

The same reaction in each source database:
- MetaCyc: pent-1-en-3-one + NADPH + H+ => 1-pentan-3-one + NADP+
- Rhea: pentan-3-one + NADP(+) = pent-1-en-3-one + NADPH + H(+)
- SABIO-RK: H+ + NADPH + 1-Penten-3-one = NADP+ + 3-Pentanone
- ModelSEED: NADPH + H+ + 1-penten-3-one = NADP + 1-pentan-3-one

Names: RXN-12295.c; RXN-12295.d
EC numbers: 1.3.1; 1.3.1.-
Source identifiers: MetaCyc RXN-12295, Rhea 66436, SABIO-RK 15380, ModelSEED rxn22755, ModelSEED rxn22756
MetaNetX MNXR117472
